EPHB4 Regulates the Proliferation and Metastasis of Oral Squamous Cell Carcinoma through the HMGB1/NFKB Signalling Pathway
EPHB4 Regulates the Proliferation and Metastasis of Oral Squamous Cell Carcinoma through the HMGB1/NF-κB Signalling Pathway. Chen Yi, et al. J Cancer. 2021;12(20):5999-6011. PMC8425198, F7

Schematic diagram of EPHB4 promoting proliferation and metastasis via HMGB1-NF-κB in OSCC. In OSCC cells, EPHB4 and HMGB1 bind to each other in the cytoplasm and activate downstream NF-kB through P65 phosphorylation, thereby promoting cellular proliferation, migration and invasion.
